Type: protein
Organism: Homo sapiens

Targets:
- [this protein] down-regulates DVL3 by binding. PMID 2848118
- [this protein] increases the expression of SRC by post transcriptional regulation. PMID 9858532
- [this protein] destabilizes CDKN1A by post transcriptional regulation. PMID 16364914

Regulator: KHSRP
Identifier: Q92945
Protein name: Far upstream element-binding protein 2